MNXR122339: reaction in the MetaNetX namespace

Reaction: 2 a reduced two electron carrier (MNXM36) + crocetin (MNXM3952) = crocetin dialdehyde (MNXM4535) + 2 Acceptor (MNXM8975) + 2 H2O (WATER)
Not balanced or not checked.
Compounds:
- a reduced two electron carrier (MNXM36; metacycM:Donor-H2), H4*, charge 0, SMILES [H][*]([H])([H])[H]
- crocetin (MNXM3952; chebi:62767), C20H22O4, charge -2, SMILES CC(/C=C/C=C(\C)C(=O)[O-])=C\C=C\C=C(C)\C=C\C=C(/C)C(=O)[O-]
- crocetin dialdehyde (MNXM4535; chebi:53166), C20H24O2, charge 0, SMILES C/C(C=O)=C\C=C\C(C)=C\C=C\C=C(C)\C=C\C=C(/C)C=O
- Acceptor (MNXM8975; keggC:C00028)
- H2O (WATER; mnx:WATER), H2O, charge 0, SMILES [H]O[H]
EC numbers: 1.2

The same reaction in each source database:
- MetaCyc RXN-8470: 8',8-diapocarotene-8',8-dial + 2 an oxidized electron carrier + 2 H2O => crocetin + 2 a reduced two electron carrier + 2 H+
- ModelSEED rxn44745: 2 H2O + Crocetin dialdehyde + 2 Acceptor = 2 H+ + Crocetin + 2 Donor-H2
